One lipid class (a kind of Isogloboside NeuAcGal-iGb4Cer), from SwissLipids.
SMILES: O[C@H]1[C@H](O[C@H]([C@@H]([C@H]1O[C@]2(O[C@]([C@@H]([C@H](C2)O)NC(C)=O)([C@@H]([C@H](O)CO)O)[H])C([O-])=O)O)O[C@@H]3[C@H]([C@@H](O[C@@H]([C@@H]3O)CO)O[C@H]4[C@H]([C@H](O[C@H](O[C@H]5[C@H]([C@H](O[C@@H](O[C@@H]6[C@H](O[C@@H](OC[C@@H]([C@@H]([C@@H](CCCCCCCCCCCCCC)O)O)NC(=O)*)[C@@H]([C@H]6O)O)CO)[C@@H]5O)CO)O)[C@@H]4O)CO)O)NC(C)=O)CO

This is Isogloboside NeuAcGal-iGb4Cer (t18:0).